# oligopeptide transporter family protein
KEGG ortholog K28868
